Organism: Homo sapiens

Regulation collected from pathway and interaction resources:
1. MYC (Myc proto-oncogene protein) induces transcription of [this gene product] [DoRothEA-A, HOCOMOCO, HTRI, HTRIdb, RegNetwork, TRED, DoRothEA confidence A; PMID 12695333]
2. STAT6 (Signal transducer and activator of transcription 6) regulates transcription of [this gene product] [PAZAR; PMID 21828071]

Intercellular roles and location: ecm, extracellular, intracellular, ligand, secreted

Target: NTN3
Identifier: O00634
Protein name: Netrin-3